phthalocyanine Pc 4
Homo sapiens, Comparative Toxicogenomics Database, MeSH C107448

Phthalocyanine Pc 4 results in decreased expression of protein:
- BCL2, BCL2L1 (PMID 16007152)

Phthalocyanine Pc 4 results in increased cleavage of protein:
- MCL1 (PMID 16007152)

Interactions in context:
- phthalocyanine Pc 4 results in increased cleavage of and results in increased activity of CASP3 protein (PMID 16007152)
- phthalocyanine Pc 4 results in increased cleavage of and results in increased activity of CASP8 protein (PMID 16007152)
- phthalocyanine Pc 4 results in increased cleavage of and results in increased activity of CASP9 protein (PMID 16007152)
